MNXR163424: 4-keto-2-undecylpyrroline,NADH: oxidoreductase

Reaction: NADH + H(+) + 4-Keto-2-undecylpyrroline = 2-Undecylpyrrole + NAD(+) + H2O
Mass and charge balanced.

The same reaction in each source database:
- KEGG R11666 (4-keto-2-undecylpyrroline,NADH: oxidoreductase): 4-Keto-2-undecylpyrroline + NADH + H+ <=> 2-Undecylpyrrole + NAD+ + H2O
